GON7 (SGD:S000003720)
GO-CAM causal activity model. Organism: Saccharomyces cerevisiae S288C.

Annotated activities:
- GON7 has chromatin DNA binding [direct assay: PMID 16874308]
- GON7 acts in telomere maintenance [mutant phenotype: PMID 16564010]
- GON7 acts in positive regulation of transcription by RNA polymerase II [physical interaction: PMID 16874308]
- GON7 acts in cell wall mannoprotein biosynthetic process [mutant phenotype: PMID 14734024]
- GON7 acts in telomere maintenance via recombination [genetic interaction: PMID 23390378]
Other statements:
- GON7 (located in chromatin) [direct assay: PMID 16874308]
- GON7 (part of EKC/KEOPS complex) [direct assay: PMID 16874308]